MNXR196816: reaction in the MetaNetX namespace

Reaction: D-glucose + ginsenoside Mx = ginsenoside C-Mx1 + H2O
Mass and charge balanced.

The same reaction in each source database:
- ModelSEED rxn46408: H2O + ginsenoside C-Mx1 = D-Glucose + ginsenoside Mx
